A drug

## Properties
  Type: Peptide Monoclonal antibody
  Sequence: (Heavy chain) QVQLQESGPG LVKPSQTLSL TCTVSGGSIS SGDYYWSWIR QPPGKGLEWI GYIYYSGSTD YNPSLKSRVT MSVDTSKNQF SLKVNSVTAA DTAVYYCARV SIFGVGTFDY WGQGTLVTVS SASTKGPSVL PLAPSSKSTS GGTAALGCLV KDYFPEPVTV SWNSGALTSG VHTFPAVLQS SGLYSLSSVV TVPSSSLGTQ TYICNVNHKP SNTKVDKRVE PKSCDKTHTC PPCPAPELLG GPSVFLFPPK PKDTLMISRT PEVTCVVVDV SHEDPEVKFN WYVDGVEVHN AKTKPREEQY NSTYRVVSVL TVLHQDWLNG KEYKCKVSNK ALPAPIEKTI SKAKGQPREP QVYTLPPSRE EMTKNQVSLT CLVKGFYPSD IAVEWESNGQ PENNYKTTPP VLDSDGSFFL YSKLTVDKSR WQQGNVFSCS VMHEALHNHY TQKSLSLSPG K (Light chain) EIVMTQSPAT LSLSPGERAT LSCRASQSVS SYLAWYQQKP GQAPRLLIYD ASNRATGIPA RFSGSGSGTD FTLTISSLEP EDFAVYYCHQ YGSTPLTFGG GTKAEIKRTV AAPSVFIFPP SDEQLKSGTA SVVCLLNNFY PREAKVQWKV DNALQSGNSQ ESVTEQDSKD STYSLSSTLT LSKADYEKHK VYACEVTHQG LSSPVTKSFN RGEC (Disulfide bridge: H22-H97, H148-H204, H224-L214, H230-H'230, H233-H'233, H265-H325, H371-H429, H'22-H'97, H'148-H'204, H'224-L'214, H'265-H'325, H'371-H'429, L23-L88, L134-L194, L'23-L'88, L'134-L'194)

## Efficacy
  Antineoplastic, Receptor tyrosine kinase inhibitor, Anti-epidermal growth factor receptor antibody

## Diseases
  Squamous non-small cell lung cancer

## Targets
  EGFR

## Pathways of the targets
  MAPK signaling pathway (hsa04010)
  ErbB signaling pathway (hsa04012)
  Non-small cell lung cancer (hsa05223)

## Class
  Antineoplastic
  DG01918  Tyrosine kinase inhibitor
  DG01917  Receptor tyrosine kinase inhibitor
  DG03162  EGFR inhibitor

Name of this drug: Necitumumab (USAN/INN)
KEGG drug D10018
Also called: Necitumumab (genetical recombination) (JAN); Portrazza (TN)

## Classification
  Anatomical Therapeutic Chemical (ATC) classification > L ANTINEOPLASTIC AND IMMUNOMODULATING AGENTS > L01 ANTINEOPLASTIC AGENTS > L01F MONOCLONAL ANTIBODIES AND ANTIBODY DRUG CONJUGATES > L01FE EGFR (Epidermal Growth Factor Receptor) inhibitors > L01FE03 Necitumumab
  USP drug classification > Antineoplastics > Monoclonal Antibody/Antibody-Drug Conjugate > Anti-EGFR Antibodies > Necitumumab
  Therapeutic category of drugs in Japan > 4  Agents affecting cellular function > 42  Antineoplastics > 429  Miscellaneous > 4291  Other Antitumors
  Drug groups > Antineoplastic > DG01918  Tyrosine kinase inhibitor > DG01917  Receptor tyrosine kinase inhibitor > DG03162  EGFR inhibitor
  Target-based classification of drugs > Protein kinases > Receptor tyrosine kinases (RTK) > EGFR family > EGFR
  New drug approvals in the USA [br08319.html] > New molecular entities and new therapeutic biological products
  New drug approvals in Europe [br08329.html] > European public assessment reports (EPAR) authorised medicine
  New drug approvals in Japan [br08318.html] > Drugs with new active ingredients
  New drug approvals in the USA, Europe and Japan [br08328.html] > Approval dates by FDA, EMA and PMDA

## Comment
  Therapeutic category: 4291
  ATC code: L01FE03
  Product: D10018<JP>

## Cross-references
  PubChem: 135626739
